Possible Homo sapiens genes, matched automatically to the figure's text: BMP7, GDF11, SMAD6, SMAD7, SMAD5, SMAD1, SMAD2, SMAD3, MTOR, SMAD4

Caption: Myostatin (GDF8), activinA/B, TGFβ, and GDF11 bind to type II receptors like ActRIIB/IIA that activate type I receptors (ALK4/5/7), which phosphorylate and induce Smad2/3 to form a complex with Smad4 and translocate into the nucleus. BMP ligands bind BMP type II receptors like BMPRII but also ActRIIB/A and recruit type 1 receptors such as ALK2/3/6 to phosphorylate and activate Smad 1/5/8 that form a complex with Smad4. The BMP and TGFβ/myostatin/activins ligands are modulated extracellularly by the inhibitory action of cytokines, such as noggin and follistatin. Another level of regulation happens in the cytosol where Smad6 and 7 negatively modulate the BMP and myostatin/activin pathway. Finally, both Smad2/3 and Smad1/5/8 transcription factors regulate mTOR activity, but the underlying mechanism are unclear. Dotted lines depict pathways whose molecular mechanisms and role in adult skeletal muscles have yet to be completely defined.
Paper: Mechanisms of muscle atrophy and hypertrophy: implications in health and disease. Roberta Sartori, et al. Nat Commun. 2021;12:330. PMC7803748, F2
Pathway figure: Muscle atrophy and hypertrophy: implications in health and disease
